Pathway: FAD biosynthesis
Organism: Methanosphaerula palustris (strain ATCC BAA-1556 / DSM 19958 / E1-9c)

Class: Cofactor biosynthesis

Sub-pathway: FAD from FMN
Step 1 of 1: FAD synthase, gene ribL (Mpal_0310), UniProt B8GJN8, EC 2.7.7.2
  FMN + ATP + H(+) = FAD + diphosphate [RHEA:17237]
  Cofactors: a divalent metal cation
  Evidence for the pathway: by sequence model
